Pathway: UMP biosynthesis via salvage pathway
Organism: Lactobacillus acidophilus (strain ATCC 700396 / NCK56 / N2 / NCFM)

Class: Pyrimidine metabolism

Sub-pathway: UMP from uracil
Step 1 of 1: Uracil phosphoribosyltransferase, gene upp (LBA0770), UniProt Q9RGY8, EC 2.4.2.9
  UMP + diphosphate = 5-phospho-alpha-D-ribose 1-diphosphate + uracil [RHEA:13017]
  Cofactors: Mg(2+)
  Regulation: Allosterically activated by GTP.
  Function: Catalyzes the conversion of uracil and 5-phospho-alpha-D-ribose 1-diphosphate (PRPP) to UMP and diphosphate.
  Evidence for the pathway: by sequence model
